N-acetylglucosamine kinase 1 (gene HXK1, UniProt Q59RW5, HMDBP13110); also called GlcNAc kinase 1, Hexokinase 1

Organism: Candida albicans SC5314
EC: 2.7.1.59, 2.7.1.1
Specific function: Component of the N-acetylglucosamine catabolic cascade that phosphorylates N-acetylglucosamine (GlcNAc), and allows the unique ability to utilise GlcNAc as carbon source. Converts GlcNAc to GlcNAc-6-P. Also able to phosphorylate glucose, glucosamine (GlcN), and mannose. Galactose, fructose, N-acetylmannosamine (ManNAc), mannosamine (ManN), galactosamine (GalN), and N-acetylgalactosamine (GalNAc) are not phosphorylated by HXK1. GlcNAc metabolism is closely associated with virulence and morphogenesis, and is involved in the cell wall synthesis. Acts both as a repressor and an activator of genes involved in maintaining cellular homeostasis. Contributes to white-opaque morphological transition and plays a role as a filamentation repressor.
Domains: Hexokinase_1 (PF00349), Hexokinase_2 (PF03727)

Pathways:
Amino sugar and nucleotide sugar metabolism (map00520); Biosynthesis of secondary metabolites (map01110); Carbon metabolism (map01200); Fructose and mannose metabolism (map00051); Galactose metabolism (map00052); glycolysis; Glycolysis / Gluconeogenesis (map00010); hexose metabolism; Starch and sucrose metabolism (map00500)

Gene Ontology:
Biological process: cellular glucose homeostasis; cell wall organization; hexose metabolic process; glycolysis; pathogenesis; glucose 6-phosphate metabolic process
Cellular component: cytosol; nucleus; mitochondrion
Molecular function: glucosamine kinase activity; N-acetylglucosamine kinase activity; mannokinase activity; glucokinase activity; fructokinase activity; glucose binding; ATP binding

References:
PMID 15123810, PMID 17419877, PMID 24025428, PMID 11114181, PMID 11298769, PMID 11705974, PMID 17139615, PMID 19648376, PMID 20675577, PMID 21700702, PMID 23341961, PMID 24491547